Left side:
- a very-long-chain (3S)-hydroxyacyl-CoA [very long-chain (S)-3-hydroxyacyl-CoA(4−)]: CHEBI:229600; formula C24H35N7O18P3SR, charge -4; SMILES *[C@H](O)CC(=O)SCCNC(=O)CCNC(=O)[C@H](O)C(C)(C)COP(=O)([O-])OP(=O)([O-])OC[C@H]1O[C@@H](n2cnc3c(N)ncnc32)[C@H](O)[C@@H]1OP(=O)([O-])[O-]
- NAD(+) [NAD(1−)]: CHEBI:57540; formula C21H26N7O14P2, charge -1; SMILES NC(=O)c1ccc[n+]([C@@H]2O[C@H](COP(=O)([O-])OP(=O)([O-])OC[C@H]3O[C@@H](n4cnc5c(N)ncnc54)[C@H](O)[C@@H]3O)[C@@H](O)[C@H]2O)c1
Right side:
- a very-long-chain 3-oxoacyl-CoA [very long-chain 3-oxoacyl-CoA(4−)]: CHEBI:90725; formula C24H33N7O18P3SR, charge -4; SMILES *C(=O)CC(=O)SCCNC(=O)CCNC(=O)[C@H](O)C(C)(C)COP(=O)([O-])OP(=O)([O-])OC[C@H]1O[C@@H](n2cnc3c(N)ncnc32)[C@H](O)[C@@H]1OP(=O)([O-])[O-]
- NADH [NADH(2−)]: CHEBI:57945; formula C21H27N7O14P2, charge -2; SMILES NC(=O)C1=CN([C@@H]2O[C@H](COP(=O)([O-])OP(=O)([O-])OC[C@H]3O[C@@H](n4cnc5c(N)ncnc54)[C@H](O)[C@@H]3O)[C@@H](O)[C@H]2O)C=CC1
- H(+) [hydron]: CHEBI:15378; formula H, charge 1; SMILES [H+]
Reaction SMILES (left to right): *[C@H](O)CC(=O)SCCNC(=O)CCNC(=O)[C@H](O)C(C)(C)COP(=O)([O-])OP(=O)([O-])OC[C@H]1O[C@@H](N2C=NC3=C2N=CN=C3N)[C@H](O)[C@@H]1OP(=O)([O-])[O-].NC(=O)C1=CC=C[N+]([C@@H]2O[C@H](COP(=O)([O-])OP(=O)([O-])OC[C@H]3O[C@@H](N4C=NC5=C4N=CN=C5N)[C@H](O)[C@@H]3O)[C@@H](O)[C@H]2O)=C1>>*C(=O)CC(=O)SCCNC(=O)CCNC(=O)[C@H](O)C(C)(C)COP(=O)([O-])OP(=O)([O-])OC[C@H]1O[C@@H](N2C=NC3=C2N=CN=C3N)[C@H](O)[C@@H]1OP(=O)([O-])[O-].NC(=O)C1=CN([C@@H]2O[C@H](COP(=O)([O-])OP(=O)([O-])OC[C@H]3O[C@@H](N4C=NC5=C4N=CN=C5N)[C@H](O)[C@@H]3O)[C@@H](O)[C@H]2O)C=CC1.[H+]
Status: approved, chemically balanced.

These participants make up RHEA:78927: a very-long-chain (3S)-hydroxyacyl-CoA + NAD(+) = a very-long-chain 3-oxoacyl-CoA + NADH + H(+)
Gene Ontology function: GO:0035380 very long-chain (3S)-3-hydroxyacyl-CoA dehydrogenase activity
Comment: Parent reaction
Specific form of: a (3S)-3-hydroxyacyl-CoA + NAD(+) = a 3-oxoacyl-CoA + NADH + H(+) (RHEA:22432)
General form of 1 reaction(s):
- (3S)-hydroxytetracosanoyl-CoA + NAD(+) = 3-oxotetracosanoyl-CoA + NADH + H(+) (RHEA:78735)
